Relations of Homo sapiens SPATA31C2 in Comparative Toxicogenomics Database, through Pathway Commons

SPATA31C2 is affected by aflatoxin B1 [PMID 30157460]; trichostatin A [PMID 24935251]; valproic acid [PMID 29154799].